Candidate Homo sapiens genes, from OCR of the figure and alias matching: FZD7, FZD9, CTNNB1, FZD6, NOTCH4, FZD4, FZD1, FZD8, NOTCH1, FZD3, NOTCH3, FZD10, NOTCH2, FZD5, FZD2

Caption: In wild type flies, the combined action of the prepattern genes and signalling through the Wingless pathway leads to the expression of proneural genes of the achaete-scute complex in small groups of cells. All the cells within these proneural clusters have the potential to develop into SOPs. However lateral inhibition signalling restricts achaete-scute expression to one or two cells. These cells will divide three times to produce the socket, bristle, supporting, glial and neural cells of the sensory bristles. In the NMcd and NAx mutants there is increased Notch signalling via Deltex which represses proneural gene expression. This signalling prevents proneural cluster specification in NMcd flies and consequently no SOPs develop. In NAx mutants the increase in signalling via Deltex is not as great and proneural clusters of reduced size develop. The process of lateral inihibition then restricts proneural gene expression to one cell. Both signalling via Deltex and lateral inhibition are abolished in Nnull clones leading to robust achaete-scute expression and the development of multiple SOPs.
Paper: Notching up another pathway. Keith Brennan, et al. Bioessays. ;24(5):405-410. PMC2494613, Figure 1
Pathway figure: Notching up another pathway
